Pathway figure: Therapeutic mechanism of polyphenols for sleep disorders
Paper: Polyphenols: Natural Food-Grade Biomolecules for the Treatment of Nervous System Diseases from a Multi-Target Perspective. Xinchen Wu, et al. Pharmaceuticals (Basel). 2024 Jun;17(6). PMC11206395, F2
Possible Homo sapiens genes, matched automatically to the figure's text: CHEK2, ATM, NDUFAF7, NFE2L2, AKT1, AKT2, AKT3, GAD2, FYN, GSK3A, GSK3B

Caption: The therapeutic mechanism of polyphenols for sleep disorders. Sleep disorders are caused by chronic stress and impaired function of neurotransmitters. Phlorotannin inhibits the production of ROS. Tea polyphenols attenuate the production of nitric oxide (NO) and active oxygen to alleviate mitochondrial dysfunction, as well as enhance the expression and antioxidant capacity of p-ATM and p-Chk2 to reduce DNA damage. Rosmarinus acid exerts antioxidant effects by improving the Akt/GSK-3β/Fyn pathway to upregulate Nrf2 activity, and also increases the expression of glutamic acid decarboxylase (GAD65/67) and GABAA receptor subunits to improve sleep disorder
